Caption: Synthetic pathway for preparation of compounds 1 and 5.
Paper: Synthesis of Schiff and Mannich Bases of Isatin Derivatives with 4-Amino-4,5-Dihydro-1H-1,2,4-Triazole-5-Ones. Olcay Bekircan, et al. Molecules. 2008 Sep;13(9):2126-2135. PMC6245308, SF1
Pathway figure: Synthetic pathway for preparation of compounds 1 and 5
